Reaction: Monogalactosyldiacylglycerol (1-(9Z,12Z)-octadecadienoyl,2-hexadecanoyl, 18:2(9Z,12Z)/16:0) + a reduced ferredoxin [iron-sulfur] cluster + 4 NADP(+) + 2 H2O = Monogalactosyldiacylglycerol (1-(9Z)-octadecenoyl,2-hexadecanoyl, 18:1(9Z)/16:0) + an oxidized ferredoxin [iron-sulfur] cluster + O2 + 4 NADPH
Not balanced or not checked.

The same reaction in each source database:
- BiGG: Reduced ferredoxin + 2 H2O H2O + Monogalactosyldiacylglycerol (1-(9Z,12Z)-octadecadienoyl,2-hexadecanoyl, 18:2(9Z,12Z)/16:0) + 4 Nicotinamide adenine dinucleotide phosphate = Oxidized ferredoxin + Monogalactosyldiacylglycerol (1-(9Z)-octadecenoyl,2-hexadecanoyl, 18:1(9Z)/16:0) + 4 Nicotinamide adenine dinucleotide phosphate - reduced + O2 O2
- ModelSEED: 4 NADPH + O2 + Oxidizedferredoxin + Monogalactosyldiacylglycerol (1-(9Z)-octadecenoyl,2-hexadecanoyl, 18:1(9Z)/16:0) = 2 H2O + 4 NADP + Reducedferredoxin + Monogalactosyldiacylglycerol (1-(9Z,12Z)-octadecadienoyl,2-hexadecanoyl, 18:2(9Z,12Z)/16:0)

Names: Omega-6 desaturase (18:2(9Z,12Z)/16:0) (MGDG); omega-6 desaturase (18:2(9Z,12Z)/16:0) (MGDG); R_MGDGW6DS1829Z12Z160

Source identifiers: BiGG MGDGW6DS1829Z12Z160, ModelSEED rxn34988
MetaNetX MNXR101543
